Singh2006_TCA_mtu_model1 (BioModels BIOMD0000000219)

Organism: Mycobacterium tuberculosis
Publication: PMID 16887020
Annotated as: Reactome REACT_1785, GO:0006097, GO:0006099, KEGG ko00020

This a model from the article:
Kinetic modeling of tricarboxylic acid cycle and glyoxylate bypass in Mycobacterium tuberculosis, and its application to assessment of drug targets.
Singh VK , Ghosh I Theor Biol Med Model 2006 Aug 3;3:27 16887020 ,
Abstract:
BACKGROUND: Targeting persistent tubercule bacilli has become an important challenge in the development of anti-tuberculous drugs. As the glyoxylate bypass is essential for persistent bacilli, interference with it holds the potential for designing new antibacterial drugs. We have developed kinetic models of the tricarboxylic acid cycle and glyoxylate bypass in Escherichia coli and Mycobacterium tuberculosis, and studied the effects of inhibition of various enzymes in the M. tuberculosis model. RESULTS: We used E. coli to validate the pathway-modeling protocol and showed that changes in metabolic flux can be estimated from gene expression data. The M. tuberculosis model reproduced the observation that deletion of one of the two isocitrate lyase genes has little effect on bacterial growth in macrophages, but deletion of both genes leads to the elimination of the bacilli from the lungs. It also substantiated the inhibition of isocitrate lyases by 3-nitropropionate. On the basis of our simulation studies, we propose that: (i) fractional inactivation of both isocitrate dehydrogenase 1 and isocitrate dehydrogenase 2 is required for a flux through the glyoxylate bypass in persistent mycobacteria; and (ii) increasing the amount of active isocitrate dehydrogenases can stop the flux through the glyoxylate bypass, so the kinase that inactivates isocitrate dehydrogenase 1 and/or the proposed inactivator of isocitrate dehydrogenase 2 is a potential target for drugs against persistent mycobacteria. In addition, competitive inhibition of isocitrate lyases along with a reduction in the inactivation of isocitrate dehydrogenases appears to be a feasible strategy for targeting persistent mycobacteria. CONCLUSION: We used kinetic modeling of biochemical pathways to assess various potential anti-tuberculous drug targets that interfere with the glyoxylate bypass flux, and indicated the type of inhibition needed to eliminate the pathogen. The advantage of such an approach to the assessment of drug targets is that it facilitates the study of systemic effect(s) of the modulation of the target enzyme(s) in the cellular environment.


Species
- aca: initial 0.5; fixed; CHEBI:15351; KEGG C00024
- oaa: initial 0.0003; fixed; CHEBI:30744; KEGG C00036
- coa: initial 0.0001; fixed; CHEBI:15346; KEGG C00010
- cit: initial 3.4; CHEBI:30769; KEGG C00158
- icit: initial 0.06; CHEBI:30887; KEGG C00311
- akg: initial 0.96; CHEBI:30915; KEGG C00026
- ssa: initial 0.03; CHEBI:16265; KEGG C00232
- suc: initial 2.464; CHEBI:15741; KEGG C00042
- sca: initial 0.04; CHEBI:15380; KEGG C00091
- fa: initial 0.08528; CHEBI:18012; KEGG C00122
- mal: initial 0.408; CHEBI:6650; KEGG C00711
- gly: initial 0.114; CHEBI:16891; KEGG C00048
- biosyn: initial 0.1; fixed

Reactions
1. CS: aca + oaa <=> coa + cit
   rate = cell * (Vf_cs * aca / Kaca_cs * oaa / Koaa_cs - Vr_cs * coa / Kcoa_cs * cit / Kcit_cs) / ((1 + aca / Kaca_cs + coa / Kcoa_cs) * (1 + oaa / Koaa_cs + cit / Kcit_cs))
   with Vf_cs = 64.8 mM per min, Kaca_cs = 0.05 mM, Koaa_cs = 0.012 mM, Vr_cs = 0.648 mM per min, Kcoa_cs = 0.5 mM, Kcit_cs = 0.12 mM
   KEGG R00351
2. ACN: cit <=> icit
   rate = cell * (Vf_acn * cit / Kcit_acn - Vr_acn * icit / Kicit_acn) / (1 + cit / Kcit_acn + icit / Kicit_acn)
   with Vf_acn = 31.2 mM per min, Kcit_acn = 1.7 mM, Vr_acn = 0.312 mM per min, Kicit_acn = 0.7 mM
   KEGG R01324
3. ICD1: icit <=> akg
   rate = cell * (Vf_icd1 * icit / Kicit_icd1 - Vr_icd1 * akg / Kakg_icd1) / (1 + icit / Kicit_icd1 + akg / Kakg_icd1)
   with Vf_icd1 = 10.2 mM per min, Kicit_icd1 = 0.03 mM, Vr_icd1 = 0.102 mM per min, Kakg_icd1 = 0.3 mM
   KEGG R00709
4. ICD2: icit <=> akg
   rate = cell * (Vf_icd2 * icit / Kicit_icd2 - Vr_icd2 * akg / Kakg_icd2) / (1 + icit / Kicit_icd2 + akg / Kakg_icd2)
   with Vf_icd2 = 9.965 mM per min, Kicit_icd2 = 0.06 mM, Vr_icd2 = 0.09965 mM per min, Kakg_icd2 = 0.6 mM
   KEGG R00709
5. KDH: akg <=> sca
   rate = cell * (Vf_kdh * akg / Kakg_kdh - Vr_kdh * sca / Ksca_kdh) / (1 + akg / Kakg_kdh + sca / Ksca_kdh)
   with Vf_kdh = 57.344 mM per min, Kakg_kdh = 0.1 mM, Vr_kdh = 0.57344 mM per min, Ksca_kdh = 1 mM
   KEGG R08549
6. KGD: akg <=> ssa
   rate = cell * (Vf_kgd * akg / Kakg_kgd - Vr_kgd * ssa / Kssa_kgd) / (1 + akg / Kakg_kgd + ssa / Kssa_kgd)
   with Vf_kgd = 48.3 mM per min, Kakg_kgd = 0.48 mM, Vr_kgd = 0.483 mM per min, Kssa_kgd = 4.8 mM
   KEGG R00272
7. SSADH: ssa <=> suc
   rate = cell * (Vf_ssadh * ssa / Kssa_ssadh - Vr_ssadh * suc / Ksuc_ssadh) / (1 + ssa / Kssa_ssadh + suc / Ksuc_ssadh)
   with Vf_ssadh = 6.51 mM per min, Kssa_ssadh = 0.015 mM, Vr_ssadh = 0.0651 mM per min, Ksuc_ssadh = 0.15 mM
   KEGG R00714
8. ScAS: sca <=> suc
   rate = cell * (Vf_scas * sca / Ksca_scas - Vr_scas * suc / Ksuc_scas) / (1 + sca / Ksca_scas + suc / Ksuc_scas)
   with Vf_scas = 1.2 mM per min, Ksca_scas = 0.02 mM, Vr_scas = 0.012 mM per min, Ksuc_scas = 5 mM
   KEGG R00407
9. SDH: suc <=> fa
   rate = cell * (Vf_sdh * suc / Ksuc_sdh - Vr_sdh * fa / Kfa_sdh) / (1 + suc / Ksuc_sdh + fa / Kfa_sdh)
   with Vf_sdh = 1.02 mM per min, Ksuc_sdh = 0.12 mM, Vr_sdh = 1.02 mM per min, Kfa_sdh = 0.15 mM
   KEGG R00402
10. FUM: fa <=> mal
   rate = cell * (Vf_fum * fa / Kfa_fum - Vr_fum * mal / Kmal_fum) / (1 + fa / Kfa_fum + mal / Kmal_fum)
   with Vf_fum = 87.7 mM per min, Kfa_fum = 0.25 mM, Vr_fum = 87.7 mM per min, Kmal_fum = 2.38 mM
   KEGG R01082
11. MDH: mal <=> oaa
   rate = cell * (Vf_mdh * mal / Kmal_mdh - Vr_mdh * oaa / Koaa_mdh) / (1 + mal / Kmal_mdh + oaa / Koaa_mdh)
   with Vf_mdh = 184 mM per min, Kmal_mdh = 0.833 mM, Vr_mdh = 184 mM per min, Koaa_mdh = 0.0443 mM
   KEGG R00342
12. ICL1: icit <=> suc + gly
   rate = cell * (Vf_icl1 * icit / Kicit_icl1 - Vr_icl1 * suc / Ksuc_icl1 * gly / Kgly_icl1) / (1 + icit / Kicit_icl1 + suc / Ksuc_icl1 + gly / Kgly_icl1 + icit / Kicit_icl1 * suc / Ksuc_icl1 + suc / Ksuc_icl1 * gly / Kgly_icl1)
   with Vf_icl1 = 1.172 mM per min, Kicit_icl1 = 0.145 mM, Vr_icl1 = 0.01172 mM per min, Ksuc_icl1 = 0.59 mM, Kgly_icl1 = 0.13 mM
   KEGG R00479
13. ICL2: icit <=> suc + gly
   rate = cell * (Vf_icl2 * icit / Kicit_icl2 - Vr_icl2 * suc / Ksuc_icl2 * gly / Kgly_icl2) / (1 + icit / Kicit_icl2 + suc / Ksuc_icl2 + gly / Kgly_icl2 + icit / Kicit_icl2 * suc / Ksuc_icl2 + suc / Ksuc_icl2 * gly / Kgly_icl2)
   with Vf_icl2 = 0.391 mM per min, Kicit_icl2 = 1.3 mM, Vr_icl2 = 0.00391 mM per min, Ksuc_icl2 = 5.9 mM, Kgly_icl2 = 1.3 mM
   KEGG R00479
14. MS: gly + aca <=> mal + coa
   rate = cell * (Vf_ms * gly / Kgly_ms * aca / Kaca_ms - Vr_ms * mal / Kmal_ms * coa / Kcoa_ms) / ((1 + gly / Kgly_ms + mal / Kmal_ms) * (1 + aca / Kaca_ms + coa / Kcoa_ms))
   with Vf_ms = 20 mM per min, Kgly_ms = 0.057 mM, Kaca_ms = 0.03 mM, Vr_ms = 0.2 mM per min, Kmal_ms = 1 mM, Kcoa_ms = 0.1 mM
   KEGG R00472
15. SYN: akg <=> biosyn
   modifier: icit (raises the rate)
   rate = cell * 0.0341 * ((Vf_icd1 * icit / Kicit_icd1 - Vr_icd1 * akg / Kakg_icd1) / (1 + icit / Kicit_icd1 + akg / Kakg_icd1) + (Vf_icd2 * icit / Kicit_icd2 - Vr_icd2 * akg / Kakg_icd2) / (1 + icit / Kicit_icd2 + akg / Kakg_icd2))
   with Vf_icd1 = 10.2 mM per min, Kicit_icd1 = 0.03 mM, Vr_icd1 = 0.102 mM per min, Kakg_icd1 = 0.3 mM, Vf_icd2 = 9.965 mM per min, Kicit_icd2 = 0.06 mM, Vr_icd2 = 0.09965 mM per min, Kakg_icd2 = 0.6 mM
   GO:0006103